Gene expression of Sprouty2 ( FGF signaling pathway )

Organism: Homo sapiens
Source: INOH (Pathway Commons 12) IEV_0003341

Evidence (PubMed): 15082862, 16111545

Steps in order:

Step 1: Translocation
Sprouty2 (IGS_0000040) (RNA) [nucleus] → Sprouty2 (IGS_0000040) (RNA) [cytosol]
Evidence (PubMed): 15082862, 16111545
Followed by: step 2

Step 2: Translation
Template: Sprouty2 (IGS_0000040) (RNA) [cytosol]
Product: Sprouty2 (Spry2) [plasma membrane (extrinsic to internal side of plasma membrane)]
Evidence (PubMed): 15082862, 16111545

Genes (1): IGS_0000040
Mus musculus genes: Spry2